Secondary metabolite biosynthesis in Secale cereale (Rye)

Class: Secondary metabolite biosynthesis

Member: Daphnetin O-methyltransferase 1, gene OMT1, UniProt Q84XW5, EC 2.1.1.-
  7,8-dihydroxycoumarin + S-adenosyl-L-methionine => 7-hydroxy-8-methoxycoumarin + S-adenosyl-L-homocysteine + H(+) [RHEA:68960] PMID:12480941
  Evidence for the pathway: experimental (PMID:12480941)
